Regulated entity: CSNK1A1L
Type: protein
Organism: Homo sapiens
Identifier: Q8N752
Protein name: Casein kinase I isoform alpha-like

Curated causal relations that act on it:
- FAM83A (Scaffolding CK1 anchoring protein A) up-regulates the quantity of CSNK1A1L by binding.
  Evidence (PMID 29789297; Homo sapiens, HEK-293 cell): We identified members of the FAM83 family of proteins as partners of CK1 in cells. All eight members of the FAM83 family (FAM83A–H) interacted with the α and α-like isoforms of CK1; FAM83A, -B, -E, and -H also interacted with the δ and ε isoforms of CK1. The intrinsic catalytic activity of CK1 is not affected by or required for the association of CK1 with FAM83 proteins. Our findings imply that the DUF1669 domains of FAM83 proteins anchor CK1 α, α-like, δ, and ε isoforms in specific subcellular compartments and potentially mediate their association with substrates.
- FAM83B (Scaffolding CK1 anchoring protein B) up-regulates the quantity of CSNK1A1L by binding.
  Evidence (PMID 29789297; Homo sapiens, HEK-293 cell): We identified members of the FAM83 family of proteins as partners of CK1 in cells. All eight members of the FAM83 family (FAM83A–H) interacted with the α and α-like isoforms of CK1; FAM83A, -B, -E, and -H also interacted with the δ and ε isoforms of CK1. The intrinsic catalytic activity of CK1 is not affected by or required for the association of CK1 with FAM83 proteins. Our findings imply that the DUF1669 domains of FAM83 proteins anchor CK1 α, α-like, δ, and ε isoforms in specific subcellular compartments and potentially mediate their association with substrates.
- FAM83C (Scaffolding CK1 anchoring protein C) up-regulates the quantity of CSNK1A1L by binding.
  Evidence (PMID 29789297; Homo sapiens, HEK-293 cell): We identified members of the FAM83 family of proteins as partners of CK1 in cells. All eight members of the FAM83 family (FAM83A–H) interacted with the α and α-like isoforms of CK1; FAM83A, -B, -E, and -H also interacted with the δ and ε isoforms of CK1. The intrinsic catalytic activity of CK1 is not affected by or required for the association of CK1 with FAM83 proteins. Our findings imply that the DUF1669 domains of FAM83 proteins anchor CK1 α, α-like, δ, and ε isoforms in specific subcellular compartments and potentially mediate their association with substrates.
- FAM83D (Scaffolding CK1 anchoring protein D) up-regulates the quantity of CSNK1A1L by binding.
  Evidence (PMID 29789297; Homo sapiens, HEK-293 cell): We identified members of the FAM83 family of proteins as partners of CK1 in cells. All eight members of the FAM83 family (FAM83A–H) interacted with the α and α-like isoforms of CK1; FAM83A, -B, -E, and -H also interacted with the δ and ε isoforms of CK1. The intrinsic catalytic activity of CK1 is not affected by or required for the association of CK1 with FAM83 proteins. Our findings imply that the DUF1669 domains of FAM83 proteins anchor CK1 α, α-like, δ, and ε isoforms in specific subcellular compartments and potentially mediate their association with substrates.
- FAM83E (Scaffolding CK1 anchoring protein E) up-regulates the quantity of CSNK1A1L by binding.
  Evidence (PMID 29789297; Homo sapiens, HEK-293 cell): We identified members of the FAM83 family of proteins as partners of CK1 in cells. All eight members of the FAM83 family (FAM83A–H) interacted with the α and α-like isoforms of CK1; FAM83A, -B, -E, and -H also interacted with the δ and ε isoforms of CK1. The intrinsic catalytic activity of CK1 is not affected by or required for the association of CK1 with FAM83 proteins. Our findings imply that the DUF1669 domains of FAM83 proteins anchor CK1 α, α-like, δ, and ε isoforms in specific subcellular compartments and potentially mediate their association with substrates.
- FAM83F (Scaffolding CK1 anchoring protein F) up-regulates the quantity of CSNK1A1L by binding.
  Evidence (PMID 29789297; Homo sapiens, HEK-293 cell): We identified members of the FAM83 family of proteins as partners of CK1 in cells. All eight members of the FAM83 family (FAM83A–H) interacted with the α and α-like isoforms of CK1; FAM83A, -B, -E, and -H also interacted with the δ and ε isoforms of CK1. The intrinsic catalytic activity of CK1 is not affected by or required for the association of CK1 with FAM83 proteins. Our findings imply that the DUF1669 domains of FAM83 proteins anchor CK1 α, α-like, δ, and ε isoforms in specific subcellular compartments and potentially mediate their association with substrates.
- FAM83G (Scaffolding CK1 anchoring protein G) up-regulates the quantity of CSNK1A1L by binding.
  Evidence (PMID 29789297; Homo sapiens, HEK-293 cell): We identified members of the FAM83 family of proteins as partners of CK1 in cells. All eight members of the FAM83 family (FAM83A–H) interacted with the α and α-like isoforms of CK1; FAM83A, -B, -E, and -H also interacted with the δ and ε isoforms of CK1. The intrinsic catalytic activity of CK1 is not affected by or required for the association of CK1 with FAM83 proteins. Our findings imply that the DUF1669 domains of FAM83 proteins anchor CK1 α, α-like, δ, and ε isoforms in specific subcellular compartments and potentially mediate their association with substrates.
- FAM83H (Scaffolding CK1 anchoring protein H) up-regulates the quantity of CSNK1A1L by binding.
  Evidence (PMID 29789297; Homo sapiens, HEK-293 cell): We identified members of the FAM83 family of proteins as partners of CK1 in cells. All eight members of the FAM83 family (FAM83A–H) interacted with the α and α-like isoforms of CK1; FAM83A, -B, -E, and -H also interacted with the δ and ε isoforms of CK1. The intrinsic catalytic activity of CK1 is not affected by or required for the association of CK1 with FAM83 proteins. Our findings imply that the DUF1669 domains of FAM83 proteins anchor CK1 α, α-like, δ, and ε isoforms in specific subcellular compartments and potentially mediate their association with substrates.
- PRKACA (cAMP-dependent protein kinase catalytic subunit alpha) up-regulates CSNK1A1L by phosphorylation.
  Evidence (PMID 16481469; Homo sapiens): Mutation of either the three pka sites or pka-primed cki sites prevents phosphorylation of ci by cki in vitro and blocks ci cleavage in embryos